MNXR169068: reaction in the MetaNetX namespace

Reaction: adenosine(1785)/adenosine(1786) in 18S rRNA (MNXM1090372) + 4 S-adenosyl-L-methionine (MNXM1363767) = N(6)-dimethyladenosine(1785)/N(6)-dimethyladenosine(1786) in 18S rRNA (MNXM1090373) + 4 S-adenosyl-L-homocysteine (MNXM1102167)
Not balanced or not checked.
Compounds:
- adenosine(1785)/adenosine(1786) in 18S rRNA (MNXM1090372; rheaG:11866)
- S-adenosyl-L-methionine (MNXM1363767; chebi:59789), C15H23N6O5S, charge 1, SMILES C[S+](CC[C@H]([NH3+])C(=O)[O-])C[C@H]1O[C@@H](N2C=NC3=C2N=CN=C3N)[C@H](O)[C@@H]1O
- N(6)-dimethyladenosine(1785)/N(6)-dimethyladenosine(1786) in 18S rRNA (MNXM1090373; rheaG:11867)
- S-adenosyl-L-homocysteine (MNXM1102167; chebi:57856), C14H20N6O5S, charge 0, SMILES NC1=NC=NC2=C1N=CN2[C@@H]1O[C@H](CSCC[C@H]([NH3+])C(=O)[O-])[C@@H](O)[C@H]1O

The same reaction in each source database:
- Rhea 47640: adenosine(1785)/adenosine(1786) in 18S rRNA + 4 S-adenosyl-L-methionine = N(6)-dimethyladenosine(1785)/N(6)-dimethyladenosine(1786) in 18S rRNA + 4 S-adenosyl-L-homocysteine + 4 H(+)
